Reaction: protein-N(pi)-phosphohistidine:maltose 6'-phosphotransferase
KEGG reaction R04111

[Equation]
Protein N(pi)-phospho-L-histidine + Maltose <=> Protein histidine + Maltose 6'-phosphate

[Compounds]
Maltose (C00208, C12H22O11)
Protein histidine (C00615, C7H8N4O2R2)
Maltose 6'-phosphate (C02995, C12H23O14P)
Protein N(pi)-phospho-L-histidine (C04261, C7H9N4O5PR2)

[Substrate-product pairs]
Maltose / Maltose 6'-phosphate (RC00017)
Protein histidine / Protein N(pi)-phospho-L-histidine (RC03206)

[Pathways]
Starch and sucrose metabolism (map00500)

[Enzymes]
protein-Npi-phosphohistidine---maltose phosphotransferase (EC 2.7.1.208)

[Orthologs]
alpha-glucoside PTS system EIICB component (glvC, malP, K02750): E. coli glvB, glvC
sugar PTS system EIIA component (crr, K02777): E. coli crr
maltose/glucose PTS system EIICB component (malX, K02791): E. coli malX
maltose PTS system EIICB or EIICBA component (malT, K20108)

[Comment]
Same as: R06236

[Cross-references]
RHEA: 49303
